MNXR120027: reaction in the MetaNetX namespace

Reaction: S-adenosyl-L-homocysteine (MNXM1102167) + 5-O-methylthujaplicatin (MNXM147854) + H(+) (MNXM1) = S-adenosyl-L-methionine (MNXM1363767) + (-)-thujaplicatin (MNXM147624)
Mass and charge balanced.
Compounds:
- S-adenosyl-L-homocysteine (MNXM1102167; chebi:57856), C14H20N6O5S, charge 0, SMILES NC1=NC=NC2=C1N=CN2[C@@H]1O[C@H](CSCC[C@H]([NH3+])C(=O)[O-])[C@@H](O)[C@H]1O
- 5-O-methylthujaplicatin (MNXM147854; metacycM:CPD-17593), C21H24O7, charge 0, SMILES COC1=CC(C[C@H]2COC(=O)[C@@H]2CC2=CC(OC)=C(O)C(OC)=C2)=CC=C1O
- H(+) (MNXM1; mnx:PROTON), H, charge 1, SMILES [H+]
- S-adenosyl-L-methionine (MNXM1363767; chebi:59789), C15H23N6O5S, charge 1, SMILES C[S+](CC[C@H]([NH3+])C(=O)[O-])C[C@H]1O[C@@H](N2C=NC3=C2N=CN=C3N)[C@H](O)[C@@H]1O
- (-)-thujaplicatin (MNXM147624; metacycM:CPD-17592), C20H22O7, charge 0, SMILES COC1=CC(C[C@H]2COC(=O)[C@@H]2CC2=CC(OC)=C(O)C(O)=C2)=CC=C1O
EC numbers: 2.1.1.M19

The same reaction in each source database:
- MetaCyc RXN-16341: S-adenosyl-L-methionine + (-)-thujaplicatin => 5-O-methylthujaplicatin + S-adenosyl-L-homocysteine + H+
- ModelSEED rxn47161: S-Adenosyl-L-methionine + (-)-thujaplicatin = S-Adenosyl-homocysteine + H+ + 5-O-methylthujaplicatin
